Organism: Salmonella heidelberg (strain SL476)

Sub-pathway: 1,4-dihydroxy-2-naphthoate from chorismate
Step 2 of 7: 2-succinyl-5-enolpyruvyl-6-hydroxy-3-cyclohexene-1-carboxylate synthase, gene menD (SeHA_C2549), UniProt B4TBH6, EC 2.2.1.9
  isochorismate + 2-oxoglutarate + H(+) = 5-enolpyruvoyl-6-hydroxy-2-succinyl-cyclohex-3-ene-1-carboxylate + CO2 [RHEA:25593]
  Cofactors: Mg(2+), Mn(2+), thiamine diphosphate
  Function: Catalyzes the thiamine diphosphate-dependent decarboxylation of 2-oxoglutarate and the subsequent addition of the resulting succinic semialdehyde-thiamine pyrophosphate anion to isochorismate to yield 2-succinyl-5-enolpyruvyl-6-hydroxy-3-cyclohexene-1-carboxylate (SEPHCHC).
  Evidence for the pathway: by sequence model
Step 3 of 7: 2-succinyl-6-hydroxy-2,4-cyclohexadiene-1-carboxylate synthase, gene menH (SeHA_C2548), UniProt B4TBH5, EC 4.2.99.20
  5-enolpyruvoyl-6-hydroxy-2-succinyl-cyclohex-3-ene-1-carboxylate = (1R,6R)-6-hydroxy-2-succinyl-cyclohexa-2,4-diene-1-carboxylate + pyruvate [RHEA:25597]
  Function: Catalyzes a proton abstraction reaction that results in 2,5-elimination of pyruvate from 2-succinyl-5-enolpyruvyl-6-hydroxy-3-cyclohexene-1-carboxylate (SEPHCHC) and the formation of 2-succinyl-6-hydroxy-2,4-cyclohexadiene-1-carboxylate (SHCHC).
  Evidence for the pathway: by sequence model
Step 4 of 7: o-succinylbenzoate synthase, gene menC (SeHA_C2546), UniProt B4TBH3, EC 4.2.1.113
  (1R,6R)-6-hydroxy-2-succinyl-cyclohexa-2,4-diene-1-carboxylate = 2-succinylbenzoate + H2O [RHEA:10196]
  Cofactors: a divalent metal cation
  Function: Converts 2-succinyl-6-hydroxy-2,4-cyclohexadiene-1-carboxylate (SHCHC) to 2-succinylbenzoate (OSB).
  Evidence for the pathway: by sequence model

Pathway: 1,4-dihydroxy-2-naphthoate biosynthesis (quinol/quinone metabolism) in Salmonella heidelberg (strain SL476).
